Data on one enzyme class from the literature (BRENDA) (part 5 of 7)
Reaction: ATP + H2O + Ca2+[side 1] = ADP + phosphate + Ca2+[side 2]

Naik, P.K.; Srivastava, M.; Bajaj, P.; Jain, S.; Dubey, A.; Ranjan, P.; Kumar, R.; Singh, H. The binding modes and binding affinities of artemisinin derivatives with Plasmodium falciparum Ca2+-ATPase (PfATP6) (2011), J. Mol. Model., 17, 333-357.
Organisms: Plasmodium falciparum, Plasmodium falciparum W-2
Inhibitors (-): (6R,8aR,12aR)-3,6,9-trimethyldecahydro-3,12-epoxy[1,2]dioxepino[4,3-i]isochromene [Plasmodium falciparum]; (6R,8aR,9R,12aR)-3,6,9-trimethyloctahydro-3,12-epoxy[1,2]dioxepino[4,3-i]isochromen-10(3H)-one [Plasmodium falciparum]; (6R,8aR,9R,12S,12aR)-9-bromo-9-(bromomethyl)-3,6-dimethyloctahydro-3,12-epoxy[1,2]dioxepino[4,3-i]isochromen-10(3H)-one [Plasmodium falciparum]; (6R,8aS,9S,10R,12R,12aR)-3,6-dimethyldecahydro-3,12-epoxy[1,2]dioxepino[4,3-i]isochromene-9,10-diol [Plasmodium falciparum]; (6R,8aS,9Z,12S,12aR)-9-ethylidene-3,6-dimethyloctahydro-3,12-epoxy[1,2]dioxepino[4,3-i]isochromen-10(3H)-one [Plasmodium falciparum]; (6R,9aS)-3,6-dimethyloctahydro-3,9a-epidioxy-2-benzoxepine [Plasmodium falciparum]; (6R,9R,12R,12aR)-10-(tert-butylperoxy)-3,6,9-trimethyldecahydro-3,12-epoxy[1,2]dioxepino[4,3-i]isochromene [Plasmodium falciparum]; (6R,9R,12R,12aR)-10-ethoxy-3,6,9-trimethyldecahydro-3,12-epoxy[1,2]dioxepino[4,3-i]isochromene [Plasmodium falciparum]; (6R,9R,12R,12aR)-10-ethoxy-3,6-dimethyl-9-propyldecahydro-3,12-epoxy[1,2]dioxepino[4,3-i]isochromene [Plasmodium falciparum]; (6R,9R,12R,12aR)-10-ethoxy-9-ethyl-3,6-dimethyldecahydro-3,12-epoxy[1,2]dioxepino[4,3-i]isochromene [Plasmodium falciparum]; (6R,9R,12R,12aR)-10-methoxy-3,6,9-trimethyldecahydro-3,12-epoxy[1,2]dioxepino[4,3-i]isochromene [Plasmodium falciparum]; (6R,9R,12R,12aR)-3,6,9-trimethyldecahydro-3,12-epoxy[1,2]dioxepino[4,3-i]isochromen-10-ol [Plasmodium falciparum]; (6R,9R,12R,12aR)-3,6,9-trimethyldecahydro-3,12-epoxy[1,2]dioxepino[4,3-i]isochromene [Plasmodium falciparum]; (6R,9R,12R,12aR)-3,6-dimethyl-9-(3-phenylpropyl)decahydro-3,12-epoxy[1,2]dioxepino[4,3-i]isochromene [Plasmodium falciparum]; (6R,9R,12R,12aR)-3,6-dimethyl-9-pentyldecahydro-3,12-epoxy[1,2]dioxepino[4,3-i]isochromene [Plasmodium falciparum]; (6R,9R,12R,12aR)-3,6-dimethyl-9-propyldecahydro-3,12-epoxy[1,2]dioxepino[4,3-i]isochromene [Plasmodium falciparum]; (6R,9R,12R,12aR)-3,6-dimethyloctahydrospiro[3,12-epoxy[1,2]dioxepino[4,3-i]isochromene-9,2'-oxiran]-10-yl hydroperoxide [Plasmodium falciparum]; (6R,9R,12R,12aR)-9-butyl-3,6-dimethyldecahydro-3,12-epoxy[1,2]dioxepino[4,3-i]isochromene [Plasmodium falciparum]; (6R,9R,12R,12aR)-9-ethyl-3,6-dimethyldecahydro-3,12-epoxy[1,2]dioxepino[4,3-i]isochromene [Plasmodium falciparum]; (6R,9R,12S,12aR)-3,6,9-trimethyloctahydro-3,12-epoxy[1,2]dioxepino[4,3-i]isochromen-10(3H)-one [Plasmodium falciparum]; (6R,9R,12S,12aR)-3,6-dimethyl-3,4,4',5,5',5a,6,7,8,8a-decahydrospiro[3,12-epoxy[1,2]dioxepino[4,3-i]isochromene-9,3'-pyrazol]-10-one [Plasmodium falciparum]; (6R,9R,12S,12aR)-3,6-dimethyl-9-(2-methylpropyl)octahydro-3,12-epoxy[1,2]dioxepino[4,3-i]isochromen-10(3H)-one [Plasmodium falciparum]; (6R,9R,12S,12aR)-3,6-dimethyl-9-(2-phenylethyl)octahydro-3,12-epoxy[1,2]dioxepino[4,3-i]isochromen-10(3H)-one [Plasmodium falciparum]; (6R,9R,12S,12aR)-3,6-dimethyl-9-(3-phenylpropyl)octahydro-3,12-epoxy[1,2]dioxepino[4,3-i]isochromen-10(3H)-one [Plasmodium falciparum]; (6R,9R,12S,12aR)-3,6-dimethyl-9-(4-phenylbutyl)octahydro-3,12-epoxy[1,2]dioxepino[4,3-i]isochromen-10(3H)-one [Plasmodium falciparum]; (6R,9R,12S,12aR)-3,6-dimethyl-9-(prop-2-en-1-yl)octahydro-3,12-epoxy[1,2]dioxepino[4,3-i]isochromen-10(3H)-one [Plasmodium falciparum]; (6R,9R,12S,12aR)-3,6-dimethyl-9-(propan-2-yl)octahydro-3,12-epoxy[1,2]dioxepino[4,3-i]isochromen-10(3H)-one [Plasmodium falciparum]; (6R,9R,12S,12aR)-3,6-dimethyl-9-pentyloctahydro-3,12-epoxy[1,2]dioxepino[4,3-i]isochromen-10(3H)-one [Plasmodium falciparum]; (6R,9R,12S,12aR)-9-butyl-3,6-dimethyloctahydro-3,12-epoxy[1,2]dioxepino[4,3-i]isochromen-10(3H)-one [Plasmodium falciparum]; (6R,9R,12S,12aR)-9-butyl-6-methyl-3-(4-phenylbutyl)octahydro-3,12-epoxy[1,2]dioxepino[4,3-i]isochromen-10(3H)-one [Plasmodium falciparum]; (6R,9R,12S,12aR)-9-ethyl-3,6-dimethyloctahydro-3,12-epoxy[1,2]dioxepino[4,3-i]isochromen-10(3H)-one [Plasmodium falciparum]; (6R,9R,12S,12aR)-9-hexyl-3,6-dimethyloctahydro-3,12-epoxy[1,2]dioxepino[4,3-i]isochromen-10(3H)-one [Plasmodium falciparum]
Inhibitors (-): (6R,9R,12S,12aR)-9-[3-(4-chlorophenyl)propyl]-3,6-dimethyloctahydro-3,12-epoxy[1,2]dioxepino[4,3-i]isochromen-10(3H)-one [Plasmodium falciparum]; (6R,9S,10R,12R,12aR)-3,6-dimethyloctahydrospiro[3,12-epoxy[1,2]dioxepino[4,3-i]isochromene-9,2'-oxiran]-10-yl hydroperoxide [Plasmodium falciparum]; (6R,9S,11aR)-3,6,9-trimethyloctahydro-3H-3,11-epoxyfuro[3,4-j][1,2]benzodioxepine [Plasmodium falciparum]; (6R,9S,12R,12aR)-9-bromo-3,6,9-trimethyl-N-phenyldecahydro-3,12-epoxy[1,2]dioxepino[4,3-i]isochromen-10-amine [Plasmodium falciparum]; (6R,9S,12R,12aR)-9-bromo-3,6-dimethyldecahydro-3,12-epoxy[1,2]dioxepino[4,3-i]isochromene [Plasmodium falciparum]; (6R,9S,12S,12aR)-9-[(1E)-but-1-en-1-yl]-3,6-dimethyloctahydro-3,12-epoxy[1,2]dioxepino[4,3-i]isochromen-10(3H)-one [Plasmodium falciparum]; (6R,9S,12S,12aR)-9-[(2E)-but-2-en-1-yl]-3,6-dimethyloctahydro-3,12-epoxy[1,2]dioxepino[4,3-i]isochromen-10(3H)-one [Plasmodium falciparum]; (6S,7S,10S,12aS)-10-ethoxy-7-fluoro-3,6,7-trimethyldecahydro-3,12-epoxy[1,2]dioxepino[4,3-i]isochromene [Plasmodium falciparum]; (6S,7S,10S,12R,12aS)-10-ethoxy-3,6-dimethyldecahydro-3,12-epoxy[1,2]dioxepino[4,3-i]isochromen-7-ol [Plasmodium falciparum]; (6S,9R,10S,12aS)-10-ethoxy-3,6,9-trimethyloctahydro-3,12-epoxy[1,2]dioxepino[4,3-i]isochromen-7(3H)-one [Plasmodium falciparum]; (6S,9R,10S,12aS)-10-ethoxy-7,7-difluoro-3,6,9-trimethyldecahydro-3,12-epoxy[1,2]dioxepino[4,3-i]isochromene [Plasmodium falciparum]; (7R,12aR)-7,10-dimethyldodecahydro-2H-10,13-epoxy[1,2]dioxepino[4,3-i]pyrano[2,3-c]isochromene [Plasmodium falciparum]; 1,5-bis(4-methoxyphenyl)-6,7-dioxabicyclo[3.2.2]nonane [Plasmodium falciparum]; 1,5-diphenyl-3,6,7-trioxabicyclo[3.2.2]nonane [Plasmodium falciparum]; 1-[(6R)-3,3,6-trimethyloctahydro-9aH-1,2-benzodioxepin-9a-yl]ethanone [Plasmodium falciparum]; 2-(dimethylamino)ethyl 4-(2-oxo-2-[[(3S,5aR,6S,8aR,9R,12S,12aR)-3,6,9-trimethyldecahydro-3,12-epoxy[1,2]dioxepino[4,3-i]isochromen-10-yl]oxy]ethyl)benzoate [Plasmodium falciparum]; 2-(dimethylamino)ethyl 4-[([2-[(1S,9aR)-1-methoxy-3-methyloctahydro-3,9a-epidioxy-2-benzoxepin-9(1H)-yl]ethyl]peroxy)methyl]benzoate [Plasmodium falciparum]; 2-[(1R,9aR)-1-methoxy-3-methyloctahydro-3,9a-epidioxy-2-benzoxepin-9(1H)-yl]ethyl diethylcarbamate [Plasmodium falciparum]; 2-[(1R,9aR)-1-methoxy-3-methyloctahydro-3,9a-epidioxy-2-benzoxepin-9(1H)-yl]ethyl diphenylcarbamate [Plasmodium falciparum]; 2-[(1S,9aS)-1,3,9-trimethyloctahydro-3,9a-epidioxy-2-benzoxepin-1(1H)-yl]ethanol [Plasmodium falciparum]; 2-[(1S,9aS)-1,3-dimethyloctahydro-3,9a-epidioxy-2-benzoxepin-1(1H)-yl]ethanol [Plasmodium falciparum]; 2-[(1S,9aS)-3,9-dimethyloctahydro-3,9a-epidioxy-2-benzoxepin-1(1H)-yl]ethanol [Plasmodium falciparum]; 3-[(6R,9R,12R,12aR)-3,6,9-trimethyldecahydro-3,12-epoxy[1,2]dioxepino[4,3-i]isochromen-10-yl]propan-1-ol [Plasmodium falciparum]; 4-(2-[2-[(1S,9aR)-1-methoxy-3-methyloctahydro-3,9a-epidioxy-2-benzoxepin-9(1H)-yl]ethoxy]ethyl)pyridine [Plasmodium falciparum]; 4-([2-[(1R,9aR)-1-methoxy-3-methyloctahydro-3,9a-epidioxy-2-benzoxepin-9(1H)-yl]ethoxy]methyl)pyrimidine [Plasmodium falciparum]; 4-([[(3R,5aS,6R,8aS,9R,10S,12R,12aR)-3,6,9-trimethyldecahydro-3,12-epoxy[1,2]dioxepino[4,3-i]isochromen-10-yl]oxy]methyl)benzoic acid [Plasmodium falciparum]; 6-[(3R,5aS,6R,8aS,12aS)-3,6-dimethyl-10-oxodecahydro-3,12-epoxy[1,2]dioxepino[4,3-i]isoquinolin-11(12H)-yl]hexanoic acid [Plasmodium falciparum]; artemisinin [Plasmodium falciparum]; ethyl 3-[(3S,5aS,6R,8aS,12aS)-6-methyl-10-oxooctahydro-3,12-epoxy[1,2]dioxepino[4,3-i]isochromen-3(4H)-yl]propanoate [Plasmodium falciparum]; ethyl 3-[(3S,5aS,6R,8aS,9R,12aR)-9-butyl-6-methyl-10-oxooctahydro-3,12-epoxy[1,2]dioxepino[4,3-i]isochromen-3(4H)-yl]propanoate [Plasmodium falciparum]; ethyl 3-[(6R,12R,12aS)-6-methyloctahydro-3,12-epoxy[1,2]dioxepino[4,3-i]isochromen-3(4H)-yl]propanoate [Plasmodium falciparum]; ethyl 3-[(6R,12S,12aS)-6-methyl-10-oxooctahydro-3,12-epoxy[1,2]dioxepino[4,3-i]isochromen-3(4H)-yl]propanoate [Plasmodium falciparum]
Inhibitors (-): ethyl 3-[(6R,9R,12S,12aR)-9-butyl-6-methyl-10-oxooctahydro-3,12-epoxy[1,2]dioxepino[4,3-i]isochromen-3(4H)-yl]propanoate [Plasmodium falciparum]; ethyl [[(6R,9R,12R,12aR)-3,6,9-trimethyldecahydro-3,12-epoxy[1,2]dioxepino[4,3-i]isochromen-10-yl]oxy]acetate [Plasmodium falciparum]; methyl 2-methyl-3-[[(3R,5aS,6R,8aS,9R,10R,12R,12aR)-3,6,9-trimethyldecahydro-3,12-epoxy[1,2]dioxepino[4,3-i]isochromen-10-yl]oxy]propanoate [Plasmodium falciparum]; methyl 2-methyl-3-[[(6R,9R,10R,12R,12aR)-3,6,9-trimethyldecahydro-3,12-epoxy[1,2]dioxepino[4,3-i]isochromen-10-yl]oxy]propanoate [Plasmodium falciparum]; methyl 2-methyl-3-[[(6R,9R,10S,12R,12aR)-3,6,9-trimethyldecahydro-3,12-epoxy[1,2]dioxepino[4,3-i]isochromen-10-yl]oxy]propanoate [Plasmodium falciparum]; methyl 2-[[(6R,9R,10R,12R,12aR)-3,6,9-trimethyldecahydro-3,12-epoxy[1,2]dioxepino[4,3-i]isochromen-10-yl]oxy]propanoate [Plasmodium falciparum]; methyl 2-[[(6R,9R,10S,12R,12aR)-3,6,9-trimethyldecahydro-3,12-epoxy[1,2]dioxepino[4,3-i]isochromen-10-yl]oxy]propanoate [Plasmodium falciparum]; methyl 3-[[(3R,5aS,6R,8aS,9R,10R,12R,12aR)-3,6,9-trimethyldecahydro-3,12-epoxy[1,2]dioxepino[4,3-i]isochromen-10-yl]oxy]butanoate [Plasmodium falciparum]; methyl 3-[[(6R,9R,12R,12aR)-3,6,9-trimethyldecahydro-3,12-epoxy[1,2]dioxepino[4,3-i]isochromen-10-yl]oxy]propanoate [Plasmodium falciparum]; methyl 4-(2-oxo-2-[[(3S,5aR,6S,8aR,9R,12S,12aR)-3,6,9-trimethyldecahydro-3,12-epoxy[1,2]dioxepino[4,3-i]isochromen-10-yl]oxy]ethyl)benzoate [Plasmodium falciparum]; methyl 4-([[(6R,9R,12R,12aR)-3,6,9-trimethyldecahydro-3,12-epoxy[1,2]dioxepino[4,3-i]isochromen-10-yl]oxy]methyl)benzoate [Plasmodium falciparum]; methyl 4-[[(6R,9R,12R,12aR)-3,6,9-trimethyldecahydro-3,12-epoxy[1,2]dioxepino[4,3-i]isochromen-10-yl]oxy]butanoate [Plasmodium falciparum]; N-[(6R,9R,12R,12aR)-9-bromo-3,6,9-trimethyldecahydro-3,12-epoxy[1,2]dioxepino[4,3-i]isochromen-10-yl]pyridin-2-amine [Plasmodium falciparum]; N-[(6R,9S,12R,12aR)-9-bromo-3,6,9-trimethyldecahydro-3,12-epoxy[1,2]dioxepino[4,3-i]isochromen-10-yl]-1,3-thiazol-2-amine [Plasmodium falciparum]; N-[(6R,9S,12R,12aR)-9-bromo-3,6,9-trimethyldecahydro-3,12-epoxy[1,2]dioxepino[4,3-i]isochromen-10-yl]pyridin-2-amine [Plasmodium falciparum]; tert-butyl [(1E)-1-([2-[(1S,9aR)-1-methoxy-3-methyloctahydro-3,9a-epidioxy-2-benzoxepin-9(1H)-yl]ethyl]peroxy)ethylidene]carbamate [Plasmodium falciparum]; thapsigargin (highly specific inhibitor) [Plasmodium falciparum]; [3-[(6R,9R,12S,12aR)-9-butyl-6-methyl-10-oxooctahydro-3,12-epoxy[1,2]dioxepino[4,3-i]isochromen-3(4H)-yl]propyl]phenylphosphinous chloride [Plasmodium falciparum]

Prasad, A.M.; Inesi, G. Regulation and rate limiting mechanisms of Ca2+ ATPase (SERCA2) expression in cardiac myocytes (2012), Mol. Cell. Biochem., 361, 85-96.
Organisms: Rattus norvegicus
Substrates and products: ATP + H2O + Ca2+/cis -> ADP + phosphate + Ca2+/trans; ATP + H2O + Ca2+/out -> ADP + phosphate + Ca2+/in
Expression: down-regulated (isoform SERCA2 downregulation (30-60%) occurs following infection of myocytes with adenovirus vectors carrying luciferase or isoform SERCA1 cDNA under control of nuclear factor of activated T cells (NFAT)-dependent promoters. Competitive engagement of the CN/NFAT pathway by endogenous genes involved in hypertrophy produces downregulation of SERCA2); in the presence of protein kinase C, inhibition with 100 nM 3-[1-[3-(dimethylamino)propyl]-5-methoxy-1H-indol-3-yl]-4-(1H-indol-3-yl)-1H-pyrrole-2,5-dione (Goe 6983) maintains adequate isoform SERCA2 levels
Localisation: sarcoplasmic reticulum
Source tissue: cardiac myocyte

Bonza, M.C.; De Michelis, M.I. The plant Ca2+-ATPase repertoire: biochemical features and physiological functions (2011), Plant Biol., 13, 421-430.
Organisms: Arabidopsis thaliana
Substrates and products: ATP + H2O + Ca2+/out -> ADP + phosphate + Ca2+/in; ER-type Ca2+-ATPases show a strong preference for ATP as substrate. Conversely, auto-inhibited Ca2+-ATPases are able to use ITP or GTP as an alternative to ATP
Metals and ions: Ca2+; Mn2+ (ER-type Ca2+-ATPases can transport, beside Ca2+, also Mn2+ and Zn2+ ions); Zn2+ (ER-type Ca2+-ATPases can transport, beside Ca2+, also Mn2+ and Zn2+ ions)
Activators (+): Calmodulin (auto-inhibited Ca2+-ATPase)
Inhibitors (-): cyclopiazonic acid (inhibitor of ER-type Ca2+-ATPases); eosin Y (auto-inhibited Ca2+-ATPases are particularly sensitive to inhibition by eosin Y); erythrosin B (auto-inhibited Ca2+-ATPases are particularly sensitive to inhibition by erythrosin B); La3+; orthovanadate
Function: malfunction (knock-out mutants of isoform ACA9 displays reduced growth of pollen tubes, with high frequency of aborted fertilization leading to a 3fold reduction in seed set. Knock-out mutants of isoforms ACA8 or ACA10 do not have an altered phenotype, with a noticeable exception: knock-out of ACA10 in a genotype containing a naturally occurring dominant allele of an unlinked gene causes altered adult vegetative development and the formation of floral clusters. Isoform ECA1 knock-out mutant is indistinguishable from the wild type, but it clearly shows reduced root growth and toxicity symptoms when exposed to 0.5 mM Mn2+. An ECA3 knock-out mutant is not more sensitive than the wild type to Mn2+ toxicity, but rather requires higher Mn2+ concentrations for growth. Both isoform ECA1 and ECA3 knock-out mutants have slightly altered Ca2+ sensitivity); physiological function (Ca2+-ATPases use the energy of ATP hydrolysis to pump Ca2+ from the cytoplasm into intracellular compartments or into the apoplast. Ca2+-ATPases play an important role in maintenance of cytoplasmic Ca2+ homeostasis. Isoform ECA3 may also play an essential role in Mn2+ nutrition. Plasma membrane-localized auto-inhibited Ca2+-ATPases are also involved in the response to pathogens, hormonal regulation, salt stress, and cold stress)
Localisation: Golgi apparatus (isoform ECA3); membrane; plasma membrane (isoform ACA9)
Source tissue: pollen (isoform ACA9)
Post-translational modification: phosphoprotein (auto-inhibited Ca2+-ATPase)

Shabala, S.; Baekgaard, L.; Shabala, L.; Fuglsang, A.T.; Cuin, T.A.; Nemchinov, L.G.; Palmgren, M.G. Endomembrane Ca2+-ATPases play a significant role in virus-induced adaptation to oxidative stress (2011), Plant Signal. Behav., 6, 1053-1056.
Organisms: Nicotiana benthamiana
Function: physiological function (both endomembrane P2A and P2B Ca2+-ATPases play significant roles in adaptive responses to oxidative stress by removing excessive Ca2+ from the cytosol. Plasma membrane P2B type pumps play no major role in removing excess Ca2+ from the cytosol under oxidative stress conditions)
Expression: up-regulated (the expression of the P2B Ca2+ pumps in potato virus X-inoculated plants is significantly higher than in control plants)
Localisation: membrane (endomembrane); microsome; plasma membrane (P2B type pumps are expressed at the plasma membrane)
Source tissue: leaf

Park, S.W.; Zhou, Y.; Lee, J.; Lee, J.; Ozcan, U. Sarco(endo)plasmic reticulum Ca2+-ATPase 2b is a major regulator of endoplasmic reticulum stress and glucose homeostasis in obesity (2010), Proc. Natl. Acad. Sci. USA, 107, 19320-19325.
Organisms: Mus musculus
Substrates and products: ATP + H2O + Ca2+/out -> ADP + phosphate + Ca2+/in
Function: physiological function (isoform SERCA2b plays an important role in dysregulated glucose and lipid homeostasis in the liver of obese mice. Overexpression of isoform SERCA2b in the liver of obese mice significantly reduces the lipogenic gene expression and the triglyceride content in the liver and reduces steatohepatitis. Increasing the levels of isoform SERCA2b greatly reduces endoplasmic reticulum stress in the liver, increases glucose tolerance, and establishes euglycemia in severely obese and diabetic mice. Isoform SERCA2b can increase endoplasmic reticulum folding capacity)
Expression: down-regulated (isoform SERCA2b protein and mRNA levels are dramatically reduced in the liver of obese mice)
Localisation: sarcoplasmic reticulum
Source tissue: liver

Garcia-Pichel, F.; Ramirez-Reinat, E.; Gao, Q. Microbial excavation of solid carbonates powered by P-type ATPase-mediated transcellular Ca2+ transport (2010), Proc. Natl. Acad. Sci. USA, 107, 21749-21754.
Organisms: Mastigocoleus testarum, Mastigocoleus testarum BC008
Substrates and products: ATP + H2O + Ca2+/out -> ADP + phosphate + Ca2+/in [Mastigocoleus testarum, Mastigocoleus testarum BC008]
Inhibitors (-): tert-butylhydroquinone [Mastigocoleus testarum]; thapsigargin [Mastigocoleus testarum]

Alexander, R.T.; Beggs, M.R.; Zamani, R.; Marcussen, N.; Frische, S.; Dimke, H. Ultrastructural and immunohistochemical localization of plasma membrane Ca2+-ATPase 4 in Ca2+-transporting epithelia (2015), Am. J. Physiol. Renal Physiol., 309, F604-F616.
Organisms: Homo sapiens, Mus musculus
Natural substrates and products: ATP + H2O + Ca2+[side 1] -> ADP + phosphate + Ca2+[side 2] [Mus musculus, Homo sapiens]
Localisation: basolateral plasma membrane [Mus musculus, Homo sapiens]; perinuclear space [Mus musculus, Homo sapiens]; plasma membrane [Mus musculus, Homo sapiens]
Source tissue: intestine [Mus musculus, Homo sapiens]; kidney [Mus musculus, Homo sapiens]; renal distal tubule [Mus musculus, Homo sapiens]; smooth muscle [Mus musculus, Homo sapiens]

Strehler, E.E. Plasma membrane calcium ATPases: From generic Ca2+ sump pumps to versatile systems for fine-tuning cellular Ca2+ (2015), Biochem. Biophys. Res. Commun., 460, 26-33.
Organisms: Homo sapiens
Natural substrates and products: ATP + H2O + Ca2+[side 1] -> ADP + phosphate + Ca2+[side 2]
Localisation: plasma membrane
Source tissue: adrenal gland; bladder; brain; heart; kidney; lung; mammary gland; pancreatic beta cell; Purkinje cell; skeletal muscle; small intestine; spinal cord
Variants: R268Q (the mutation in isoform PMCA4 is likely causative for autosomal dominant familial spastic paraplegia)

Jiang, L.; Bechtel, M.D.; Bean, J.L.; Winefield, R.; Williams, T.D.; Zaidi, A.; Michaelis, E.K.; Michaelis, M.L. Effects of gangliosides on the activity of the plasma membrane Ca2+-ATPase (2014), Biochim. Biophys. Acta, 1838, 1255-1265.
Organisms: Rattus norvegicus
Natural substrates and products: ATP + H2O + Ca2+[side 1] -> ADP + phosphate + Ca2+[side 2]
Activators (+): Calmodulin
Inhibitors (-): D-threo-1-phenyl-2-decanoylamino-3-morpholino-1-propanol; neuraminidase
Function: malfunction (age-associated loss in PMCA activity results in part from changes in the lipid environment of this Ca2+ transporter)
Localisation: plasma membrane
Source tissue: brain; neuron

Waller, A.P.; Kalyanasundaram, A.; Hayes, S.; Periasamy, M.; Lacombe, V.A. Sarcoplasmic reticulum Ca2+ ATPase pump is a major regulator of glucose transport in the healthy and diabetic heart (2015), Biochim. Biophys. Acta, 1852, 873-881.
Organisms: Mus musculus
Natural substrates and products: ATP + H2O + Ca2+[side 1] -> ADP + phosphate + Ca2+[side 2]
Function: physiological function (sarcoplasmic reticulum Ca2+ ATPase pump is a major regulator of glucose transport in the healthy and diabetic heart. Cardiac-specific enzyme expression increases active cell-surface GLUT4 and glucose uptake in the myocardium, as well as whole body glucose tolerance. The enzyme regulates cardiac GLUT4 translocation)
Localisation: sarcoplasmic reticulum
Source tissue: heart

Patel, R.; Al-Dossary, A.A.; Stabley, D.L.; Barone, C.; Galileo, D.S.; Strehler, E.E.; Martin-DeLeon, P.A. Plasma membrane Ca2+-ATPase 4 in murine epididymis: secretion of splice variants in the luminal fluid and a role in sperm maturation (2013), Biol. Reprod., 89, 6-6.
Organisms: Mus musculus
Natural substrates and products: ATP + H2O + Ca2+[side 1] -> ADP + phosphate + Ca2+[side 2]
Function: physiological function (the combination of the functional attributes of both PMCA4 variants leads to heightened efficiency of the pump in the maintenance of Ca2+ homeostasis, which is crucial for normal motility and male fertility)
Localisation: plasma membrane
Source tissue: epididymal fluid; epididymis (apical membrane of the epididymal epithelium); testis
Subunits: x * 128000, splice variant PMCA4a, SDS-PAGE; x * 133000, splice variant PMCA4b, SDS-PAGE
Molecular weight: 128000 Da (x * 128000, splice variant PMCA4a, SDS-PAGE); 133000 Da (x * 133000, splice variant PMCA4b, SDS-PAGE)

Chiarello, D.I.; Marin, R.; Proverbio, F.; Benzo, Z.; Pinero, S.; Botana, D.; Abad, C. Effect of hypoxia on the calcium and magnesium content, lipid peroxidation level, and Ca2+-ATPase activity of syncytiotrophoblast plasma membranes from placental explants (2014), BioMed Res. Int., 2014, 597357.
Organisms: Homo sapiens
Natural substrates and products: ATP + H2O + Ca2+[side 1] -> ADP + phosphate + Ca2+[side 2]
Expression: down-regulated (syncytiotrophoblast plasma membranes of placental explants cultured under hypoxia diminish their Ca2+-ATPase activity); placental explants cultured under hypoxia in the presence of 4mM MgSO4 show similar values of Ca2+-ATPase activity of their membranes compared to those of explants cultured under normoxia
Localisation: plasma membrane
Source tissue: placenta; syncytiotrophoblast

Nadukuru, N.; Yallapragada, P. In vitro and in vivo inhibition of Ca2+-Mg2+-ATPase activity by cadmium in post larvae of Penaeus monodon (2015), Chem. Ecol., 31, 446-454.
Organisms: Penaeus monodon
Inhibitors (-): Cd2+ (enzyme activity shows a gradual decrease in post larvae on exposure to 0.12 and 0.24 ppm cadmium)
Localisation: plasma membrane
Source tissue: larva

Chen, Q.; Mahendrasingam, S.; Tickle, J.A.; Hackney, C.M.; Furness, D.N.; Fettiplace, R. The development, distribution and density of the plasma membrane calcium ATPase 2 calcium pump in rat cochlear hair cells (2012), Eur. J. Neurosci., 36, 2302-2310.
Organisms: Rattus norvegicus
Natural substrates and products: ATP + H2O + Ca2+[side 1] -> ADP + phosphate + Ca2+[side 2]
Function: physiological function (the limited ability of isoform PMCA2 to extrude the Ca2+ load through mechanotransducer channels may constitute a major cause of cochlear outer hair cell vulnerability and high-frequency hearing loss)
Localisation: plasma membrane
Source tissue: cochlear hair cell

Kumar, S.; Li, C.; Montigny, C.; le Maire, M.; Barth, A. Conformational changes of recombinant Ca2+-ATPase studied by reaction-induced infrared difference spectroscopy (2013), FEBS J., 280, 5398-5407.
Organisms: Oryctolagus cuniculus
Natural substrates and products: ATP + H2O + Ca2+[side 1] -> ADP + phosphate + Ca2+[side 2]
Metals and ions: Mg2+ (activates)
Localisation: sarcoplasmic reticulum
Subunits: x * 100000, SDS-PAGE
Molecular weight: 100000 Da (x * 100000, SDS-PAGE)
Cloning: expressed in Saccharomyces cerevisiae
Purification: avidin resin column chromatography

David-Bosne, S.; Florent, I.; Lund-Winther, A.M.; Hansen, J.B.; Buch-Pedersen, M.; Machillot, P.; le Maire, M.; Jaxel, C. Antimalarial screening via large-scale purification of Plasmodium falciparum Ca2+-ATPase 6 and in vitro studies (2013), FEBS J., 280, 5419-5429.
Organisms: Plasmodium falciparum
Natural substrates and products: ATP + H2O + Ca2+[side 1] -> ADP + phosphate + Ca2+[side 2]
Inhibitors (-): (2Z)-2-cyano-3-(3,4-dihydroxyphenyl)prop-2-enethioamide; 2,3-bis[(2-hydroxyethyl)sulfanyl]naphthalene-1,4-dione; 2,5-di(tert-butyl)-1,4-benzohydroquinone; 2-phenyl-1,2-benzoselenazol-3(2H)-one; 2-[(cyclopropylcarbonyl)amino]-4,5-dimethylthiophene-3-carboxamide; 4,5-dimethyl-2-([[5-methyl-2-(propan-2-yl)phenoxy]acetyl]amino)thiophene-3-carboxamide; 5-chloro-N-(3,5-dimethoxyphenyl)-4-(1,3-dioxo-1,3-dihydro-2H-isoindol-2-yl)-2-methoxybenzamide; 6-amino-2-(hex-1-yn-1-yl)-9H-purin-9-yl-beta-D-N-ethylribofuranoic amide; cyclopiazonic acid (very potent inhibitor); methyl [(4-tert-butylbenzoyl)amino]acetate; thapsigargin
IC50: 0.0004 mM for cyclopiazonic acid (at pH 7.5 and 25°C); 0.001 mM for 2-phenyl-1,2-benzoselenazol-3(2H)-one (at pH 7.5 and 25°C); 0.001 mM for 2,3-bis[(2-hydroxyethyl)sulfanyl]naphthalene-1,4-dione (at pH 7.5 and 25°C); 0.0011 mM for 4,5-dimethyl-2-([[5-methyl-2-(propan-2-yl)phenoxy]acetyl]amino)thiophene-3-carboxamide (at pH 7.5 and 25°C); 0.0012 mM for methyl [(4-tert-butylbenzoyl)amino]acetate (at pH 7.5 and 25°C); 0.003 mM for 5-chloro-N-(3,5-dimethoxyphenyl)-4-(1,3-dioxo-1,3-dihydro-2H-isoindol-2-yl)-2-methoxybenzamide (at pH 7.5 and 25°C); 0.0031 mM for 2-[(cyclopropylcarbonyl)amino]-4,5-dimethylthiophene-3-carboxamide (at pH 7.5 and 25°C); 0.007 mM for (2Z)-2-cyano-3-(3,4-dihydroxyphenyl)prop-2-enethioamide (at pH 7.5 and 25°C); 0.0085 mM for 6-amino-2-(hex-1-yn-1-yl)-9H-purin-9-yl-beta-D-N-ethylribofuranoic amide (at pH 7.5 and 25°C); 0.065 mM for 2,5-di(tert-butyl)-1,4-benzohydroquinone (at pH 7.5 and 25°C); 0.15 mM for thapsigargin (at pH 7.5 and 25°C)
Localisation: endoplasmic reticulum; sarcoplasmic reticulum
Subunits: x * 139000, SDS-PAGE
Molecular weight: 139000 Da (x * 139000, SDS-PAGE)
Cloning: expressed in Saccharomyces cerevisiae yeast strain W303.1b/Gal4
Purification: streptavidin-Sepharose resin column chromatography

Narumi, R.; Yamamoto, T.; Inoue, A.; Arata, T. Substrate-induced conformational changes in sarcoplasmic reticulum Ca2+-ATPase probed by surface modification using diethylpyrocarbonate with mass spectrometry (2012), FEBS Lett., 586, 3172-3178.
Organisms: Oryctolagus cuniculus
Natural substrates and products: ATP + H2O + 2 Ca2+[side 1] -> ADP + phosphate + 2 Ca2+[side 2]
Metals and ions: Mg2+ (activates)
Localisation: sarcoplasmic reticulum
Source tissue: skeletal muscle

Dalghi, M.G.; Fernandez, M.M.; Ferreira-Gomes, M.; Mangialavori, I.C.; Malchiodi, E.L.; Strehler, E.E.; Rossi, J.P. Plasma membrane calcium ATPase activity is regulated by actin oligomers through direct interaction (2013), J. Biol. Chem., 288, 23380-23393.
Organisms: Homo sapiens
Natural substrates and products: ATP + H2O + Ca2+[side 1] -> ADP + phosphate + Ca2+[side 2]
Metals and ions: Ca2+ (dependent on, but at high Ca2+ concentrations no significant increase in enzyme activity is observed)
Activators (+): G-actin (when purified enzyme is incubated with increasing concentrations of G-actin, an increase in the rate of ATP hydrolysis is observed)
Localisation: plasma membrane
Source tissue: erythrocyte
Purification: Sepharose-calmodulin column chromatography, and gel filtration

Clausen, J.D.; Holdensen, A.N.; Andersen, J.P. Critical roles of interdomain interactions for modulatory ATP binding to sarcoplasmic reticulum Ca2+-ATPase (2014), J. Biol. Chem., 289, 29123-29134.
Organisms: Oryctolagus cuniculus
Natural substrates and products: ATP + H2O + 2 Ca2+[side 1] -> ADP + phosphate + 2 Ca2+[side 2]
Localisation: sarcoplasmic reticulum
Source tissue: skeletal muscle
Post-translational modification: phosphoprotein (upon binding to the Ca2E1 state, ATP phosphorylates the enzyme, and by binding to other conformational states in a non-phosphorylating modulatory mode ATP stimulates the dephosphorylation and other partial reaction steps of the cycle, thereby ensuring a high rate of Ca2+ transport under physiological conditions)
Variants: D203R (the mutant shows an about 5fold reduced basal dephosphorylation rate constant compared to the wild type enzyme); D203R/R678D (the mutant shows an about 3.5fold reduced basal dephosphorylation rate constant compared to the wild type enzyme); E439A (the mutant shows an about 15fold basal dephosphorylation rate constant compared to the wild type enzyme); E439S (the mutant shows an about 10fold basal dephosphorylation rate constant compared to the wild type enzyme); Q202A (th mutation causes reduced Ca2+ transport and ATPase activity); Q202A/D203A (the mutant shows an about 4fold reduced basal dephosphorylation rate constant compared to the wild type enzyme); R678A (the mutant shows a reduced basal dephosphorylation rate constant compared to the wild type enzyme); R678D (the mutant shows an about 6fold reduced basal dephosphorylation rate constant compared to the wild type enzyme); R678Q (the mutant shows an about 1.4fold reduced basal dephosphorylation rate constant compared to the wild type enzyme); S186A (the mutant shows an about 6fold increased basal dephosphorylation rate constant compared to the wild type enzyme); S186E (the mutant shows an about 1,2fold reduced basal dephosphorylation rate constant compared to the wild type enzyme); S186E/E439S (the mutant restores the basal dephosphorylation rate to a level about 2fold faster than that of the wild type. Little stimulation of the dephosphorylation by ATPis seen in this mutant); S186P (the mutant shows an about 18fold increased basal dephosphorylation rate constant compared to the wild type enzyme)
Cloning: expressed in COS-1 cells

Afroze, T.; Yang, G.; Khoshbin, A.; Tanwir, M.; Tabish, T.; Momen, A.; Husain, M. Calcium efflux activity of plasma membrane Ca2+ ATPase-4 (PMCA4) mediates cell cycle progression in vascular smooth muscle cells (2014), J. Biol. Chem., 289, 7221-7231.
Organisms: Mus musculus
Natural substrates and products: ATP + H2O + Ca2+[side 1] -> ADP + phosphate + Ca2+[side 2]
Expression: up-regulated (splice varianta PMCA4e and PMCA4a show higher expression level in injured carotids compared to uninjured carotids)
Localisation: plasma membrane
Source tissue: bladder (predominant expression of splice variant PMCA4a); brain (predominant expression of splice variant PMCA4e); carotid artery; heart (predominant expression of splice variant PMCA4e); kidney (predominant expression of splice variant PMCA4e); liver show negligible PMCA4 expression; MOVAS cell; skeletal muscle (predominant expression of splice variant PMCA4e); stomach (predominant expression of splice variant PMCA4e); uterus (predominant expression of splice variant PMCA4e); vascular smooth muscle cell
Variants: a splice variant PMCA4b-Asp mutant exhibits 10% of the Ca2+ efflux activity of wild type isoform PMCA4

Sahoo, S.K.; Shaikh, S.A.; Sopariwala, D.H.; Bal, N.C.; Bruhn, D.S.; Kopec, W.; Khandelia, H.; Periasamy, M. The N terminus of sarcolipin plays an important role in uncoupling sarco-endoplasmic reticulum Ca2+-ATPase (SERCA) ATP hydrolysis from Ca2+ Transport (2015), J. Biol. Chem., 290, 14057-14067.
Organisms: Mus musculus
Natural substrates and products: ATP + H2O + Ca2+[side 1] -> ADP + phosphate + Ca2+[side 2]
Function: physiological function (the enzyme is responsible for intracellular Ca2+ homeostasis. Enzyme uncoupling of Ca2+ transport from ATP hydrolysis by sarcolipin increases heat production implicating sarcolipin-enzyme interaction in muscle thermogenesis)
Localisation: endoplasmic reticulum; sarcoplasmic reticulum
Source tissue: skeletal muscle
Cloning: expressed in HEK cells

Enzyme: EC 7.2.2.10: P-type Ca2+ transporter.
Naik 2011, Names used: ATP6 [Plasmodium falciparum]; Ca2+-ATPase [Plasmodium falciparum]; sarco/endoplasmic reticulum Ca2+-ATPase [Plasmodium falciparum]
Prasad 2012, Names used: sarcoplasmic reticulum Ca2+ ATPase; SERCA2
Bonza 2011, Names used: ACA; auto-inhibited Ca2+-ATPase; Ca2+-ATPase; Ca2+-pumping ATPase; eCA; ER-type Ca2+-ATPase
Shabala 2011, Names used: endomembrane Ca2+-ATPase; P2A Ca2+ pump; P2A Ca2+-ATPase; P2B Ca2+ pump; P2B Ca2+-ATPase
Park 2010, Protein: Atp2a2 (O55143)
Park 2010, Names used: sarco(endo)plasmic reticulum Ca2+-ATPase 2b; SERCA2b
Garcia-Pichel 2010, Names used: P-type Ca2+-ATPase [Mastigocoleus testarum]
Alexander 2015, Names used: plasma membrane Ca2+-ATPase 4 [Mus musculus, Homo sapiens]; PMCA4 (isoform) [Mus musculus, Homo sapiens]
Strehler 2015, Names used: plasma membrane calcium ATPase; PMCA1 (isoform); PMCA2 (isoform); PMCA3 (isoform); PMCA4 (isoform)
Jiang 2014, Names used: plasma membrane Ca2+-ATPase; PMCA
Waller 2015, Names used: sarcoplasmic reticulum Ca2+-ATPase; SERCA1a (isoform); SERCA2a (isoform)
Patel 2013, Protein: Atp2b4 (Q6Q477)
Patel 2013, Names used: plasma membrane Ca2+-ATPase isoform 4; PMCA4a (splice variant); PMCA4b (splice variant)
Chiarello 2014, Names used: Ca2+-ATPase; plasma membrane Ca2+-ATPase; PMCA
Nadukuru 2015, Names used: Ca2+-Mg2+-ATPase
Chen 2012, Names used: plasma membrane calcium ATPase; plasma membrane calcium ATPase 2 calcium pump; PMCA2 (isoform)
Kumar 2013, Names used: sarcoendoplasmic reticulum Ca2+-ATPase isoform 1a; SERCA1a (isoform)
David-Bosne 2013, Names used: ATP6; Ca2+-ATPase 6; SERCA
Narumi 2012, Names used: sarcoplasmic reticulum Ca2+-ATPase; sarcoplasmic reticulum Ca2+-pump ATPase; SERCA1a
Dalghi 2013, Names used: Ca2+-ATPase; plasma membrane calcium ATPase; PMCA4 (isoform)
Clausen 2014, Protein: ATP2A1 (P04191)
Clausen 2014, Names used: sarcoplasmic reticulum Ca2+-ATPase; SERCA1a
Afroze 2014, Protein: Atp2b4 (H2BL43)
Afroze 2014, Names used: plasma membrane Ca2+-ATPase-4; PMCA4
Sahoo 2015, Names used: sarco-endoplasmic reticulum Ca2+-ATPase; sarcoendoplasmic reticulum Ca2+-ATPase; SERCA